9 reactions in ModelSEED biochemistry, ordered through shared intermediates.

1. R201-RXN.c (rxn20678): NADPH + H+ + Nitroglycerin => NADP + Nitrite + 1,2,3-propanetriol 1,3-dinitrate. EC 1.7.3.-
2. R202-RXN.c (rxn20679): NADPH + H+ + 1,2,3-propanetriol 1,3-dinitrate => NADP + Nitrite + 1-mononitroglycerin. EC 1.7.3.-
3. R203-RXN.c (rxn20680): NADPH + H+ + Nitroglycerin => NADP + Nitrite + 1,2,3-propanetriol 1,2-dinitrate. EC 1.7.3.-
4. R204-RXN.c (rxn20681): NADPH + 3 H+ + 2 1,2,3-propanetriol 1,2-dinitrate => NADP + 2 Nitrite + 2-mononitroglycerol + 1-mononitroglycerin. EC 1.7.3.-
5. unnamed reaction (rxn45226): H+ + Nitroglycerin + NADH-P-OR-NOP <=> Nitrite + 1,2,3-propanetriol 1,3-dinitrate + NAD-P-OR-NOP
6. unnamed reaction (rxn41527): H+ + 1,2,3-propanetriol 1,3-dinitrate + NADH-P-OR-NOP <=> Nitrite + 1-mononitroglycerin + NAD-P-OR-NOP. EC 4.99.1.-
7. unnamed reaction (rxn45631): H+ + Nitroglycerin + NADH-P-OR-NOP <=> Nitrite + 1,2,3-propanetriol 1,2-dinitrate + NAD-P-OR-NOP
8. unnamed reaction (rxn48161): H+ + 1,2,3-propanetriol 1,2-dinitrate + NADH-P-OR-NOP <=> Nitrite + 2-mononitroglycerol + NAD-P-OR-NOP
9. unnamed reaction (rxn48244): H+ + 1,2,3-propanetriol 1,2-dinitrate + NADH-P-OR-NOP <=> Nitrite + 1-mononitroglycerin + NAD-P-OR-NOP

The MetaCyc pathway above is nitroglycerin degradation.
Classes: Degradation/Utilization/Assimilation-Other; Degradation/Utilization/Assimilation